Pathway figure: NAD biosynthetic and recycling pathway of S
Paper: Assimilation of Nicotinamide Mononucleotide Requires Periplasmic AphA Phosphatase in Salmonella enterica. Julianne H. Grose, et al. J Bacteriol. 2005 Jul;187(13):4521-4530. PMC1151756, F1

Caption: NAD biosynthetic and recycling pathway of S. enterica serovar Typhimurium incorporating conclusions drawn from this study. The oxygen-stimulated pyridine nucleotide cycle is the cycle of reactions that take NADP through NMN to NaMN and back to NAD. The three routes for assimilation of exogenous NMN are indicated as follows: route one, large solid arrows; route 2, dashed arrows; and route 3, arrows in boxes. Abbreviations: Asp, aspartic acid; IA, iminoaspartic acid; Qa, quinolinic acid; Na, nicotinic acid; NaAD, nicotinic acid adenine dinucleotide. The known genes are indicated for the appropriate reactions. Question marks indicate activities that have been assayed or are likely to exist but for which no gene or protein has been identified. Proteins in circles are transport proteins, and an asterisk indicates that a protein has been mutationally altered to transport either NmR or NMN.
